# Chemotaxis phosphorelay complex CheY-CheZ
Organism: Escherichia coli K-12
Complex Portal accession: CPX-1088
Assembly: Heterotetramer

Plays a role in chemotaxis, the movement toward or away from chemicals. The flagellar motor of bacteria is a rotary device energized by the membrane ion gradient and the complex is required for the rotation and directional switching of the flagellum and also functions in flagellar assembly. Motor torque is produced at the top of the switch complex, where the fliG C-terminal domain bears several conserved charged residues that interact with charged groups of the stator protein motA (P09348). The directionality of the rotation is determined by binding of cheY-P to the lower part of the C-ring which switches the directionality from counter-clockwise to clockwise. The cheY-cheZ complex enhances the dephosphorylation rate of P-cheY. This dephosphorylation reduces the binding of cheY to the switch and ensures rapid locomotor responses to changes in the supply of signaling phosphoryl groups to cheY, thus enabling a continuous response to environmental changes.

Properties: The side chain of Gln-147 of cheZ inserts into the cheY active site, filling one coordination site of the Mg2+, and rendering the existing mechanism of CheY autodephosphorylation more efficient by positioning a water molecule in the appropriate geometry for nucleophilic attack.

Gene Ontology: phosphoprotein phosphatase activity (GO:0004721); regulation of chemotaxis (GO:0050920); regulation of bacterial-type flagellum-dependent cell motility (GO:1902021)

Components:
1. magnesium(2+) (CHEBI:18420), 2 copies
2. cheZ (Protein phosphatase CheZ, UniProt P0A9H9), 2 copies
3. cheY (Chemotaxis protein CheY, UniProt P0AE67), 2 copies

EC: 3.1.3
PDB structures: 1kmi
Evidence: physical interaction evidence used in manual assertion (ECO:0000353)
References: PMID 12080332